EC 4.2.3.186: ent-13-epi-manoyl oxide synthase

Reaction catalysed:
- ent-8alpha-hydroxylabd-13-en-15-yl diphosphate = ent-13-epi-manoyl oxide + diphosphate
Other names: ent-LDPP synthase
Comments:
- Isolated from the plant Salvia miltiorrhiza (red sage).
Class: Lyases (EC 4.-.-.-) > Carbon-oxygen lyases (EC 4.2.-.-) > Acting on phosphates (EC 4.2.3.-)
Rhea reactions: ent-8alpha-hydroxylabd-13-en-15-yl diphosphate = ent-13-epi-manoyl oxide + diphosphate (RHEA:18721)
Cofactors recorded on its proteins: Mg(2+) (1)
Pathways recorded on its proteins:
- Secondary metabolite biosynthesis; terpenoid biosynthesis (1)

Swiss-Prot proteins (1 in 1 organisms):
- Salvia miltiorrhiza (Chinese sage): KSL2 (H6VLG5)
